RNF144A-mediated K6-linked ubiquitination of STING(Human)
GO-CAM causal activity model. Organism: Homo sapiens.

Steps, upstream to downstream:
1. ubiquitin protein ligase activity, enabled by RNF144A [PMID 37955227]
   input: STING1 [PMID 37955227]
   occurs in: endoplasmic reticulum membrane [PMID 37955227]
   part of: protein K6-linked ubiquitination (part of pattern recognition receptor signaling pathway) [PMID 37955227]
   directly positively regulates (+) step 2 (STING1 signaling adaptor activity) [PMID 37955227]
2. signaling adaptor activity, enabled by STING1 [PMID 25636800]
   input: TBK1 [PMID 25636800]; IRF3 [25636800]
   occurs in: Golgi membrane [PMID 29973723]
   part of: pattern recognition receptor signaling pathway [PMID 23910378]
   directly positively regulates (+) step 3 (TBK1 protein serine/threonine kinase activity) [PMID 25636800]
3. protein serine/threonine kinase activity, enabled by TBK1 [PMID 14703513]
   input: IRF3 [PMID 25636800]
   occurs in: cytoplasm [PMID 14703513]
   part of: cytoplasmic pattern recognition receptor signaling pathway [PMID 29441066]

Gene products: IRF3, RNF144A, STING1, TBK1